MNXR177619: RXN0-1.c

Reaction: a reduced two electron carrier (MNXM36) + Ribonucleoside-Diphosphates (MNXM735706) = Deoxy-Ribonucleoside-Diphosphates (MNXM732588) + Acceptor (MNXM8975) + H2O (WATER)
Not balanced or not checked.
Compounds:
- a reduced two electron carrier (MNXM36; metacycM:Donor-H2), H4*, charge 0, SMILES [H][*]([H])([H])[H]
- Ribonucleoside-Diphosphates (MNXM735706; seedM:cpd28107), C5H9O10P2*, charge -2, SMILES [*][C@@H]1O[C@H](COP(=O)([O-])OP(=O)([O-])O)[C@@H](O)[C@H]1O
- Deoxy-Ribonucleoside-Diphosphates (MNXM732588; seedM:cpd26939), C5H9O9P2*, charge -2, SMILES [*][C@H]1C[C@H](O)[C@@H](COP(=O)([O-])OP(=O)([O-])O)O1
- Acceptor (MNXM8975; keggC:C00028)
- H2O (WATER; mnx:WATER), H2O, charge 0, SMILES [H]O[H]
EC numbers: 1.17.4.-

The same reaction in each source database:
- ModelSEED rxn25974 (RXN0-1.c): H2O + Acceptor + Deoxy-Ribonucleoside-Diphosphates = Donor-H2 + Ribonucleoside-Diphosphates
- ModelSEED rxn28542 (RXN0-1.d): H2O + Acceptor + Deoxy-Ribonucleoside-Diphosphates = Donor-H2 + Ribonucleoside-Diphosphates
